# Cinnamedrine (USAN/INN)
KEGG drug D03510

[Properties]
Formula: C19H23NO
Exact mass: 281.1780
Mol weight: 281.39

[Efficacy]
Smooth muscle relaxant

[Cross-references]
CAS: 90-86-8
PubChem: 17397644
LigandBox: D03510
NIKKAJI: J4.328A
